Pathway figure: Emerging pharmacological strategies for CSCs targeting include self-renewal pathway antagonists and chemoresistance-reverting agents
Paper: Therapeutic Targeting of Cancer Stem Cells. Marcello Maugeri-Saccà, et al. Front Oncol. 2011;1:10. PMC3356019, F1
Automatic matches of the figure's words to Homo sapiens gene names (unchecked): CTNNB1, PTCH1, SMO

Caption: Emerging pharmacological strategies for CSCs targeting include self-renewal pathway antagonists and chemoresistance-reverting agents. Self-renewal-linked signals (left) such as Hedgehog, Notch, and Wnt/β-catenin pathways can be antagonized by molecular targeted agents including ligand-binding molecules, receptor antagonists, or agents inhibiting intracellular effectors. Chemosensitivity (right) could be restored by inhibiting MDR efflux pumps that extrude chemotherapeutic agents of natural origin, or by interfering with the DNA repair machinery that removes DNA-alkylating agent adducts. CSCs, cancer stem cells; GSKβ, glycogen synthase kinase 3β; APC, adenomatosis polyposis coli; TCF/LEF, T-cell transcription factor/lymphoid enhancer-binding factor; DLL4, delta-like ligand 4; SMO, smoothened; PTCH1, patched; GLI, glioma-associated oncogene homolog; MDR, multidrug resistance.
